diphenyltin
Rattus norvegicus, Comparative Toxicogenomics Database, MeSH C063612

Diphenyltin results in decreased activity of protein:
- HSD3B4 (PMID 36470526)
